SynGO synapse annotation of Rac1
Organism: Mus musculus
Type: Gene Ontology causal activity model
Rationale: Figure 4: double knockout of Rac1 and Rac3 leads to severely impaired postsynapse formation in 4DIV hippocampal neurons, which could be rescued by overexpression of either GFP-Rac3 or GFP-Rac1. authors summarise; "The re-expression of either GTPase significantly and strongly increased the size of mushroom spines, as detected by measuring the area of their heads (Fig 4D): Rac1 and Rac3 expression induced a 3.3-fold (P < 0.001) and 5.4-fold (P < 0.001) increase in average spine head area respectively, compared to the average spine head area for the few spines formed by the double KO neurons. Interestingly, as already observed after overexpressing either GTPase in the WT neurons, Rac3 has a stronger effect compared to Rac1 on the size of the spines. In the case of re-expression of the Rac3 GTPase in double KO cells the effects were more evident compared to its overexpression in WT cells that express endogenous Rac3. The increase of the mean spine head area induced by Rac3 was 1.6-fold that induced by the re-expression of Rac1 (P < 0.001). Altogether these data indicate that the re-expression of either Rac1 or Rac3 was sufficient to re-establish the formation of dendritic spines, and that Rac3 promoted the formation of larger spines.". Experimental description: The Rac1/3 double knockout in mice was followed by overexpression of either Rac1 and Rac3. The exact sequences are of GFP-Rac1 and GFP-Rac3 are not shown, but are assumed to be mouse sequences.

Annotated activities:
1. activity of Rac1 [PMID 31369617]
   part of: regulation of postsynapse assembly (occurs in glutamatergic synapse (part of hippocampal formation)) [PMID 31369617]

Gene products: Rac1